CHUK-IKBKB complex
Homo sapiens, CORUM

The Tax oncoprotein of human T-cell leukemia virus type 1, the etiologic agent of an aggressive malignancy of activated CD4+ T lymphocytes, associates with IKKA-IKKB complexes leading to chronically activation of the transcription factor NF-kappaB. (PMID:9632633)

Synonyms: IKKA-IKKB complex; IKK complex
Functions: protein phosphorylation; inflammatory response; canonical NF-kappaB signal transduction; IkappaB kinase activity; modulation by virus of host process; response to tumor necrosis factor; innate immune response; regulation of DNA-binding transcription factor activity; defense response to virus; response to interleukin-1
Cell line: HEK293 cells
Purification: anti bait coimmunoprecipitation
Reference: PMID 9346485

Subunits (2):
- CHUK (component of inhibitor of nuclear factor kappa B kinase complex): Inhibitor of nuclear factor kappa-B kinase subunit alpha
- IKBKB (inhibitor of nuclear factor kappa B kinase subunit beta): Inhibitor of nuclear factor kappa-B kinase subunit beta
